CHMP2B: pathway-derived functional interactions
Reactome functional interaction network. Organism: Homo sapiens.

- CHMP2B acts on [activation, same complex, shared input] RPS27A, UBA52, UBB, UBC.
- CHMP2B acts on [activation] ARL13B, CETN1, CFTR, GABARAP, GABARAPL1, GABARAPL2, HBB, HDAC6, HSPA8, IFT88, MAP1LC3A, MAP1LC3B, MAP1LC3C, PARK7, PCNT, PLIN2, PLIN3, PPIA, RNASE1.
- CHMP2B is acted on by [catalysis, same complex, same reaction, shared input] VPS4A.
- CHMP2B is acted on by [catalysis, same complex, shared input] CHMP5, VPS4B, VTA1.
- CHMP2B is functionally linked, without direction, to [same complex, same reaction, shared input] MVB12A, MVB12B, TSG101, UBAP1, VPS28, VPS37A, VPS37B, VPS37C, VPS37D.
- CHMP2B is functionally linked, without direction, to [same complex, same reaction] CHMP1A.
- CHMP2B is functionally linked, without direction, to [same complex, shared input] CC2D1B, CHMP3, CHMP4A, CHMP4B, CHMP4C, CHMP6, CHMP7, IST1, LEMD2, NEDD4L, PDCD6IP, SNF8, SPAST, VPS25, VPS36.
- CHMP2B is functionally linked, without direction, to [same reaction] BECN1, GSDMD, PIK3C3, PIK3R4, UVRAG.
- CHMP2B is functionally linked, without direction, to [shared input] CHMP2A.